CYP11A1 (cytochrome P450, family 11, subfamily A, polypeptide 1)
Signalling relations curated in SPIKE. Organism: Homo sapiens.

- Upstream: CRTC2 activates (+) CYP11A1 by transcription regulation [Fang 2011, PMID 21826657]
- Upstream: CREBBP activates (+) CYP11A1 by transcription regulation [Fang 2011, PMID 21826657]
- Interacts with: SMAD9 (IP) [PMID 15231748, 16189514]; SMAD2 (Y2H) [PMID 15231748]; SMAD3 (IP) [PMID 15231748, 16189514]